Type: peptide

Targets:
- GAL1 receptor [GALR1] (agonist; pKi 7.0; human; PMID 21333705)
- GAL2 receptor [GALR2] (agonist; pKi 7.5; human; PMID 21333705)
- GAL3 receptor [GALR3] (agonist; pKi 6.1; human; PMID 21333705)

Ligand: M1151